Candidate Homo sapiens genes, from OCR of the figure and alias matching: ROCK1, ACTG2, ROCK2, PGF, CFL1, DSTN, SLC26A5, LIMK1, ACTC1, VEGFB, ACTG1, ACTA2, MLC1, VEGFC, CFL2, PDGFD, RHOD, VEGFA, ACTA1, VEGFD, PDGFC, ACTB, PDGFA, PDGFB

Caption: Key components of the Rho/ Rho-associated coiled-coil containing protein kinase (ROCK) signalling pathway. Various extracellular stimuli (growth factors and hormones) bind to cell membrane receptors, which subsequently act upon guanine-nucleotide-exchange factors (GEFs) and GTPase-activating proteins (GAPs) to regulate activation of Rho GTPase proteins. Once in its GTP-bound ‘active’ state, Rho GTPase binds to ROCK (ROCK1/2) to stimulate key downstream effectors (Refs , , ). ROCK-mediated phosphorylation of myosin light-chain (MLC) promotes phosphorylation of myosin and increased actomyosin contraction. Activation of LIMK by ROCK leads to phosphorylation and inactivation of the actin-depolymerising protein cofilin, altering actin filament organisation. Collectively, activation of key downstream effectors of Rho causes changes in motility, proliferation and other essential cellular processes.
Paper: Rho-associated kinase signalling and the cancer microenvironment: novel biological implications and therapeutic opportunities. Venessa T. Chin, et al. Expert Rev Mol Med. 2015;17:e17. PMC4836205, F1
Pathway figure: Key components of the Rho/ Rho-associated coiled-coil containing protein kinase (ROCK) signalling pathway
